Relations between molecules in a Homo sapiens pathway from INOH.
These relations were computed from reaction records, so a cited paper may support only one of the underlying steps. Where INOH names a whole class, such as kinases, every member is listed, tested or not.

- diglyceride affects PRKCQ [PMID 13678960, 15221855, 15343367]; RASGRP1 [PMID 15221855, 15343367].
- Found in complexes with one another: NFKB1, RELA [PMID 9556555, 9738011, 11973130, 12620219, 12972430, 14707079 and 3 more].
- Found in complexes with one another: PRKCQ, RASGRP1 [PMID 15221855, 15343367].

Genes (4): NFKB1, PRKCQ, RASGRP1, RELA
Small molecules (1): diglyceride

Pathway: T cell receptor signaling (PLC gamma, PKC, Ras and IKK-NF-kappaB cascade) ( CD4 T cell receptor signaling (NF-kB cascade) )